Network: Mutation-caused aberrant Abeta to IRE1a-JNK signaling pathway
KEGG network element N01014, Homo sapiens
Type: Variant

[Definition]
APP* -> Abeta -> MAP3K5 -> MAP2K7 -> JNK

[Steps]
Step 1: APP* leads to Abeta (Amyloid beta protein 42, Amyloid beta protein 40).
Step 2: Abeta activates MAP3K5.
Step 3: MAP3K5 activates MAP2K7.
Step 4: MAP2K7 activates JNK (MAPK8, MAPK9, MAPK10).

[Variants]
* 351v1 (APP*)  APP mutation

[Metabolites]
* Beta-amyloid protein 42 (C16515)
* Beta-amyloid protein 40 (C16514)

[Genes]
* APP; amyloid beta precursor protein (GeneID 351)
* MAP3K5; mitogen-activated protein kinase kinase kinase 5 (GeneID 4217)
* MAP2K7; mitogen-activated protein kinase kinase 7 (GeneID 5609)
* MAPK8; mitogen-activated protein kinase 8 (GeneID 5599)
* MAPK9; mitogen-activated protein kinase 9 (GeneID 5601)
* MAPK10; mitogen-activated protein kinase 10 (GeneID 5602)

[Network maps]
* Unfolded protein response (nt06534)
* Alzheimer disease (nt06460)
* Pathways of neurodegeneration (nt06466)

[Pathways]
* Alzheimer disease (hsa05010)

[Diseases]
* Alzheimer disease (H00056)

[References]
* Li JQ et al. Endoplasmic reticulum dysfunction in Alzheimer's disease. Mol Neurobiol 51:383-95 (2015) doi:10.1007/s12035-014-8695-8
* Song J et al. Apoptosis signal regulating kinase 1 (ASK1): potential as a therapeutic target for Alzheimer's disease. Int J Mol Sci 15:2119-29 (2014) doi:10.3390/ijms15022119
